Enzyme: protein N-terminal glutamine amidohydrolase
EC 3.5.1.122
Class: Hydrolases > Acting on carbon-nitrogen bonds, other than peptide bonds > In linear amides
Systematic name: protein N-terminal glutamine amidohydrolase
Also called: NTAQ1 (gene name)

## Reaction
N-terminal L-glutaminyl-[protein] + H2O = N-terminal L-glutamyl-[protein] + NH3

## Reactions in KEGG
L-Glutaminyl-peptide + H2O <=> L-Glutamyl-protein + Ammonia (R11560)

## Substrates
N-terminal L-glutaminyl-[protein]; H2O

## Products
N-terminal L-glutamyl-[protein]; NH3

## Comment
This enzyme participates in the eukaryotic ubiquitin-dependent Arg/N-end rule pathway of protein degradation, promoting the turnover of intracellular proteins that initiate with Met-Gln. Following the acetylation and removal of the initiator methionine, the exposed N-terminal glutamine is deaminated, resulting in its conversion to L-glutamate. The latter serves as a substrate for EC 2.3.2.8, arginyltransferase, making the protein susceptible to arginylation, polyubiquitination and degradation as specified by the N-end rule.

## Orthologs
protein N-terminal glutamine amidohydrolase (NTAQ1, K21286): human NTAQ1; Arabidopsis AT2G41760

## History
EC 3.5.1.122 created 2016

## References
Wang H et al. Glutamine-specific N-terminal amidase, a component of the N-end rule pathway. Mol Cell 34:686-95 (2009) PMID:19560421
